# MRPL37
Organism: Homo sapiens
Identifier: Q9BZE1
Protein name: Large ribosomal subunit protein mL37

Regulation collected from pathway and interaction resources:
MYC (Myc proto-oncogene protein) activates MRPL37 [SPIKE; PMID 17093053]

Intercellular roles and location: intracellular